Organism: Hamiltonella defensa subsp. Acyrthosiphon pisum (strain 5AT)

Sub-pathway: 5-amino-1-(5-phospho-D-ribosyl)imidazole from N(2)-formyl-N(1)-(5-phospho-D-ribosyl)glycinamide
Step 2 of 2: Phosphoribosylformylglycinamidine cyclo-ligase, gene purM (HDEF_0691), UniProt C4K4D1, EC 6.3.3.1
  2-formamido-N(1)-(5-O-phospho-beta-D-ribosyl)acetamidine + ATP = 5-amino-1-(5-phospho-beta-D-ribosyl)imidazole + ADP + phosphate + H(+) [RHEA:23032]
  Location: Cytoplasm
  Evidence for the pathway: by sequence model

Sub-pathway: 5-amino-1-(5-phospho-D-ribosyl)imidazole-4-carboxamide from 5-amino-1-(5-phospho-D-ribosyl)imidazole-4-carboxylate
Step 1 of 2: Phosphoribosylaminoimidazole-succinocarboxamide synthase, gene purC (HDEF_1837), UniProt C4K789, EC 6.3.2.6
  5-amino-1-(5-phospho-D-ribosyl)imidazole-4-carboxylate + L-aspartate + ATP = (2S)-2-[5-amino-1-(5-phospho-beta-D-ribosyl)imidazole-4-carboxamido]succinate + ADP + phosphate + 2 H(+) [RHEA:22628]
  Evidence for the pathway: by sequence model

Pathway: IMP biosynthesis via de novo pathway (purine metabolism) in Hamiltonella defensa subsp. Acyrthosiphon pisum (strain 5AT).
